# sigma38 sigmulon

Organism: Escherichia coli K-12 MG1655
Source: RegulonDB 14.5

Promoters:
- wrbAp (first gene wrbA, NAD(P)H:quinone oxidoreductase); -35 box TTGCAC; -10 box TATCTTT; weak evidence; PMID 19838305
- puuDp (first gene puuD, γ-glutamyl-γ-aminobutyrate hydrolase); -35 box TTGCAA; -10 box TAGATT; weak evidence; PMID 19838305, 22522900
- ynfBp (first gene ynfB, DUF1283 domain-containing protein YnfB); weak evidence; PMID 19838305, 26258987
- sodCp (first gene sodC, superoxide dismutase (Cu-Zn)); -35 box GCCGTT; -10 box TGGTTTACACT; strong evidence; PMID 14529615, 19838305, 8626323
- csrAp3 (first gene csrA, carbon storage regulator); -35 box CAGGTT; -10 box TCGGCTAAACT; confirmed evidence; PMID 14529615, 19838305, 21696456
- dkgAp (first gene dkgA, methylglyoxal reductase DkgA); weak evidence; PMID 19838305
- ravAp (first gene ravA, regulatory ATPase RavA); -10 box CTATACT; weak evidence; PMID 17302812, 19838305
- ydhYp (first gene ydhY, putative 4Fe-4S ferredoxin-like protein YdhY); -35 box TTAAGG; -10 box CACATTATTTT; strong evidence; PMID 14529615, 18227264
- artPp1 (first gene artP, L-arginine ABC transporter ATP binding subunit); -35 box TTGAAT; -10 box CTTTTAACTTT; strong evidence; PMID 14529615, 15489429
- artPp2 (first gene artP, L-arginine ABC transporter ATP binding subunit); -35 box CCCGTT; -10 box ATGTTTATTGA; strong evidence; PMID 14529615, 15489429
- artPp3 (first gene artP, L-arginine ABC transporter ATP binding subunit); -35 box CCACCG; -10 box TGTGCTATGTT; strong evidence; PMID 14529615, 15489429
- ybgAp2 (first gene ybgA, DUF1722 domain-containing protein YbgA); -35 box TTGCGG; -10 box TTCGTAAATTT; strong evidence; PMID 14529615, 15489429
- ecnBp (first gene ecnB, bacteriolytic entericidin B lipoprotein); -35 box TCCCAT; -10 box TTGTCTATTAT; strong evidence; PMID 14529615, 9677290
- tolCp4 (first gene tolC, outer membrane channel TolC); -35 box TAGCGG; -10 box TCCGCAATAAT; strong evidence; PMID 14529615, 18673442
- puuAp (first gene puuA, glutamate-putrescine ligase); -35 box TTGACA; -10 box TACAGA; weak evidence; PMID 18158297, 22522900
- hofMp (first gene hofM, DNA utilization protein HofM); -35 box GTGGCT; -10 box TAGGCCATAAA; weak evidence; PMID 14529615, 18158297, 17068078
- yddGp (first gene yddG, amino acid exporter YddG); -35 box CTGACA; -10 box AATGCTATAAA; strong evidence; PMID 14529615, 19534419
- blrp (first gene blr, β-lactam resistance protein); strong evidence; PMID 10931331, 26258987
- yjcCp (first gene pdeC, cyclic di-GMP phosphodiesterase PdeC); weak evidence; PMID 21460078
- dkgBp (first gene dkgB, methylglyoxal reductase DkgB); -35 box ATCGCA; -10 box CATTTTACGCT; weak evidence; PMID 14529615, 18158297
- ftsBp; -35 box TACGTA; -10 box TGTGGTACATT; weak evidence; PMID 14529615, 18158297
- astCp3 (first gene astC, succinylornithine transaminase); -35 box CTGGCT; -10 box CAATCTACATT; confirmed evidence; PMID 12003934, 14529615, 9696780
- ldcCp; weak evidence; PMID 9226257, 9339543, 9692215
- uspBp (first gene uspB, universal stress protein B); -35 box CTGGAA; -10 box TCTCCTACACT; strong evidence; PMID 10747855, 14529615, 9829921
- yihGp (first gene yihG, 1-acylglycerol-3-phosphate O-acyltransferase YihG); -35 box ATGAAT; -10 box AGGATCATCCG; strong evidence; PMID 10594834, 14529615
- gadXp (first gene gadX, DNA-binding transcriptional dual regulator GadX); -35 box TTGACT; -10 box CGTGCTACATT; weak evidence; PMID 11976288, 14529615
- narUp2 (first gene narU, nitrate/nitrite transporter NarU); -35 box CCCGCG; -10 box TTATCTATTCT; weak evidence; PMID 14529615, 10564515
- glsAp (first gene glsA, glutaminase 1); strong evidence; PMID 11167016, 26258987
- patAp (first gene patA, putrescine aminotransferase); strong evidence; PMID 12617754
- pcnBp4 (first gene pcnB, poly(A) polymerase I); -35 box CTGGCG; -10 box GGCGCTAAACT; strong evidence; PMID 14529615, 20700605, 12853450
- luxSp1 (first gene luxS, S-ribosylhomocysteine lyase); -35 box TCTCTG; -10 box AGGTCTATGAT; strong evidence; PMID 14529615, 20976191
- yhiMp (first gene yhiM, inner membrane protein YhiM); -35 box TAGCGC; -10 box CCCGCTATAGT; weak evidence; PMID 14529615, 18158297, 26258987
- hdfRp (first gene hdfR, DNA-binding transcriptional dual regulator HdfR); -35 box CTAGTT; -10 box TTAGTTACGCT; weak evidence; PMID 14529615, 18158297
- cbpAp2 (first gene cbpA, curved DNA-binding protein); -35 box ATGAAA; -10 box TACCCTACACT; confirmed evidence; PMID 14529615, 21398630, 7997164
- nhaAp2 (first gene nhaA, Na+:H+ antiporter NhaA); -35 box CTCACC; -10 box TTATCTAGGCT; weak evidence; PMID 11133959, 14529615
- srap (first gene sra, ribosome-associated protein Sra); -35 box CCAGCA; -10 box GGTGCTATGCT; strong evidence; PMID 11292794, 14529615, 15489429
- csiDp (first gene glaH, glutarate dioxygenase GlaH); -35 box TTTTCA; -10 box ATTTTTAGATT; weak evidence; PMID 14529615, 14731280, 9512707
- pdeRp (first gene pdeR, cyclic di-GMP phosphodiesterase PdeR); -35 box CTGGCG; -10 box TGGATTACAAA; strong evidence; PMID 11260472, 14529615
- yadEp4; -10 box GCTACAAT; weak evidence; PMID 14529615
- hrpBp2; -10 box GCTACAAT; weak evidence; PMID 14529615
- ybhBp4; -10 box GCTACACT; weak evidence; PMID 14529615
- rhlEp5; -10 box GCTACACT; weak evidence; PMID 14529615
- ybiIp6 (first gene ybiI, zinc finger domain-containing protein YbiI); -10 box GCTACACT; weak evidence; PMID 14529615, 26020590
- ychEp8; -10 box GCTACATT; weak evidence; PMID 14529615
- ydbKp4 (first gene ydbK, putative pyruvate-flavodoxin oxidoreductase); -10 box TAAAAT; weak evidence; PMID 14529615, 26020590
- yobBp8; -10 box GCTACAAT; weak evidence; PMID 14529615
- lpxMp4; -10 box GCTACACT; weak evidence; PMID 14529615
- dsrBp5; -10 box TCTACACT; weak evidence; PMID 14529615
- yegSp8; -10 box TCTACACT; weak evidence; PMID 14529615
- kbpp4 (first gene kbp, K+ binding protein); -10 box GCTACACT; weak evidence; PMID 14529615
- yhaJp7; -10 box GCTACATT; weak evidence; PMID 14529615
- dacBp5; -10 box GCTACAAT; weak evidence; PMID 14529615
- slyDp7; -10 box GCTACAAT; weak evidence; PMID 14529615
- panZp7; -10 box GCTACACT; weak evidence; PMID 14529615
- yhhTp4; -10 box GCTACACT; weak evidence; PMID 14529615
- glySp4; -10 box GCTACATT; weak evidence; PMID 14529615
- yigMp3; -10 box GCTACAAT; weak evidence; PMID 14529615
- glpXp2; -10 box GCTACACT; weak evidence; PMID 14529615
- yjgBp10; -10 box TCTACACT; weak evidence; PMID 14529615
- yjjKp11; -10 box GCTACACT; weak evidence; PMID 14529615
- puuCp (first gene puuC, γ-glutamyl-γ-aminobutyraldehyde dehydrogenase); -10 box TCTGAT; weak evidence; PMID 21398637
- treFp (first gene treF, cytoplasmic trehalase); -10 box TGACTACCCT; weak evidence; PMID 21398637
- yciTp (first gene yciT, DNA-binding transcriptional dual regulator YciT); -10 box CCATAAT; weak evidence; PMID 21398637
- yffOp (first gene yffO, CPZ-55 prophage; uncharacterized protein YffO); -10 box TGTCAATTT; weak evidence; PMID 21398637
- insC-5p (first gene yqiG, putative outer membrane usher protein YqiG); -10 box TATAAA; weak evidence; PMID 21398637
- insN-1p (first gene insN, CP4-6 prophage; IS911A regulator fragment); -10 box TGGTTTACT; weak evidence; PMID 21398637
- araFp2 (first gene araF, arabinose ABC transporter periplasmic binding protein); -10 box TTTGCCC; weak evidence; PMID 21398637
- ppkp (first gene ppk, polyphosphate kinase); -10 box CATAGT; weak evidence; PMID 21398637
- appYp2 (first gene appY, DLP12 prophage; DNA-binding transcriptional activator AppY); -10 box TGACTACTATC; weak evidence; PMID 21398637, 8655536, 29424946, 19151137
- gpmMp2 (first gene gpmM, 2,3-bisphosphoglycerate-independent phosphoglycerate mutase); -10 box TATATT; weak evidence; PMID 21398637
- ddpXp2 (first gene ddpX, D-alanyl-D-alanine dipeptidase); -10 box CTGCACT; weak evidence; PMID 9751644
- ddpXp3 (first gene ddpX, D-alanyl-D-alanine dipeptidase); -10 box CTACGAT; weak evidence; PMID 9751644
- yjiYp (first gene btsT, pyruvate:H+ symporter); -35 box CTTTACG; -10 box TGGCAACAT; strong evidence; PMID 22685278
- ydcSp1 (first gene ydcS, putative ABC transporter periplasmic binding protein / polyhydroxybutyrate synthase); -10 box TCTATGGTTAA; weak evidence; PMID 23531166
- bsmAp (first gene bsmA, DUF1471 domain-containing putative lipoprotein BsmA); -10 box CATAAT; weak evidence; PMID 26020590
- sdsNp2 (first gene sdsN, small regulatory RNA SdsN); -35 box CGCCCC; -10 box TCATTTATAATGA; strong evidence; PMID 27166377
- sdsNp1 (first gene sdsN, small regulatory RNA SdsN); -35 box CTATCA; -10 box TTATATATAATTTA; strong evidence; PMID 27166377, 12069726, 21665928
- rseDp3 (first gene rseD, rpoE leader peptide); -35 box GTGAAA; -10 box TACTCT; strong evidence; PMID 27629414
- pykFp4 (first gene pykF, pyruvate kinase 1); -10 box CTATCCTT; weak evidence; PMID 19838295, 19838305
- micFp2 (first gene micF, small regulatory RNA MicF); strong evidence; PMID 2436145, 26258987
- ycgZp2 (first gene ycgZ, putative two-component system connector protein YcgZ); -35 box TACACA; -10 box TTTGCTATTGT; strong evidence; PMID 14529615, 18158297, 22783906
- murRp2 (first gene murR, DNA-binding transcriptional dual regulator MurR); -35 box ATTTCA; -10 box TGTTCGAGCCT; strong evidence; PMID 14529615, 18723630
- mnmGp2 (first gene mnmG, 5-carboxymethylaminomethyluridine-tRNA synthase subunit MnmG); strong evidence; PMID 2836709
- ymiCp (first gene ymiC, protein YmiC); -35 box CTGGCA; -10 box GCAGCAAGCCT; strong evidence; PMID 14529615, 9421904
- glkp2 (first gene glk, glucokinase); -10 box TTACAGTG; strong evidence; PMID 19838295, 9023215
- hyaAp2 (first gene hyaA, hydrogenase 1 small subunit); -35 box TTGTTT; -10 box TTCACTACGCT; weak evidence; PMID 10537212, 14529615, 9079897
- ssrSp (first gene ssrS, 6S RNA); -35 box TTGCAA; -10 box CGCACTAGAGT; strong evidence; PMID 14529615, 15550566, 2579060, 23864284
- pykAp (first gene pykA, pyruvate kinase 2); -10 box TCACTGTC; weak evidence; PMID 19838295, 19838305
- galEp (first gene galE, UDP-glucose 4-epimerase); -35 box CTTTTC; -10 box TATGCTATGGT; confirmed evidence; PMID 11298753, 14529615, 4612533, 10406809, 7708499, 6092868, 20923764, 21445255, 22941635, 226959
- adhEp (first gene adhE, fused acetaldehyde-CoA dehydrogenase and Fe-dependent alcohol dehydrogenasealdehyde/alcohol dehydrogenase AdhE); -35 box GCTAAT; -10 box CATACTACAAT; weak evidence; PMID 10601216, 14529615, 8763968
- gltBp2 (first gene gltB, glutamate synthase subunit GltB); strong evidence; PMID 1673677, 26258987, 3326786
- araFp3 (first gene araF, arabinose ABC transporter periplasmic binding protein); -35 box CTCCTA; -10 box CTCGCTAAAAC; strong evidence; PMID 14529615, 21398637, 2231717
- cyaRp3 (first gene cyaR, small regulatory RNA CyaR); -35 box CATACA; -10 box AAGGTTATCAT; confirmed evidence; PMID 14529615, 18619465, 18978044, 21398637
- pqiAp (first gene pqiA, intermembrane transport protein PqiA); -35 box CTGTAA; -10 box CAAACTAAGCT; strong evidence; PMID 14529615, 8899708
- dnaNp (first gene dnaN, β sliding clamp); -35 box GTGGCG; -10 box GCGTCTACGAT; strong evidence; PMID 14529615, 2841344, 9501104
- metKp2 (first gene metK, methionine adenosyltransferase); strong evidence; PMID 11952912, 26258987
- enop5 (first gene eno, enolase); -10 box ATCGAAGT; weak evidence; PMID 19838295
- crlp1; strong evidence; PMID 1357528, 16862137, 19838305, 24474781
- sgrSp2 (first gene sgrS, small regulatory RNA SgrS); -35 box TTTATT; -10 box AAGTCAATAAT; strong evidence; PMID 14529615, 15522088
- aidBp2 (first gene aidB, isovaleryl-CoA dehydrogenase and DNA-binding transcriptional repressor); -35 box GTCATG; -10 box GTGACCATACT; strong evidence; PMID 14529615, 21398637, 7961409, 8002588, 8809748, 9582376, 12853450
- arrSp2 (first gene arrS, small regulatory RNA ArrS); -35 box TTGTGA; -10 box ATTACTAAAGT; weak evidence; PMID 14529615, 21501346
- cbpAp (first gene cbpA, curved DNA-binding protein); -35 box TTTGCA; -10 box TATATT; strong evidence; PMID 23341772
- dnaNp5 (first gene dnaN, β sliding clamp); -35 box GCCACG; -10 box TTTTTCAAATT; strong evidence; PMID 14529615, 2841344, 9501104
- csiEp2 (first gene csiE, stationary phase-inducible protein CsiE); -35 box TTCCCT; -10 box TGAGCAAACTT; strong evidence; PMID 14529615, 8596457
- dpsp2 (first gene dps, DNA protection during starvation protein); -35 box TAGCGG; -10 box GGTGCTATACT; strong evidence; PMID 14529615, 15489429, 7984106, 31992590, 18452510
- csgDp (first gene csgD, DNA-binding transcriptional dual regulator CsgD); -35 box TTGATT; -10 box TAGATTGAAATC; strong evidence; PMID 17468243
- rhaSp2 (first gene rhaS, DNA-binding transcriptional activator RhaS); -35 box AAGGTA; -10 box GTGATTACTAT; strong evidence; PMID 14529615, 8230210, 1688950, 2405166, 3316663
- tpiAp (first gene tpiA, triose-phosphate isomerase); -10 box CTATACTG; weak evidence; PMID 19838295, 19838305
- pstCp2 (first gene pstC, phosphate ABC transporter membrane subunit PstC); -35 box CTGGAT; -10 box TGCCGGATAGT; strong evidence; PMID 14529615, 20963440
- poxBp2 (first gene poxB, pyruvate oxidase); -35 box TCCCTT; -10 box TGAACTAAACT; confirmed evidence; PMID 14529615, 19838295, 8022274, 8631665
- gyrBp2 (first gene gyrB, DNA gyrase subunit B); -35 box AAGATG; -10 box AAGGGTAAAAT; weak evidence; PMID 14529615, 3035573, 6089112
- proVp (first gene proV, glycine betaine ABC transporter ATP binding subunit ProV); -35 box CACGCA; -10 box TGATCTACACT; strong evidence; PMID 14529615, 2649479, 8763946
- gorp2 (first gene gor, glutathione reductase (NADPH)); -35 box ATCGCC; -10 box CATGAT; weak evidence; PMID 14529615, 8593953
- murQp (first gene murQ, N-acetylmuramic acid 6-phosphate etherase); -35 box TTAAGC; -10 box TATATGATTCC; strong evidence; PMID 14529615, 18723630
- mplp (first gene mpl, UDP-N-acetylmuramate—L-alanyl-γ-D-glutamyl-meso-2,6-diaminoheptanedioate ligase); -35 box TCGCGC; -10 box CGGATTATCCT; weak evidence; PMID 14529615, 8647276
- pstSp2 (first gene pstS, phosphate ABC transporter periplasmic binding protein); -35 box CATATA; -10 box TGTCCTATTTT; strong evidence; PMID 12471449, 14529615, 15347756, 6365894, 3054125, 6321434, 20963440
- dinBp2 (first gene dinB, DNA polymerase IV); -35 box TTCTCA; -10 box CACTGTATACT; weak evidence; PMID 14529615
- rpoHp2 (first gene rpoH, RNA polymerase sigma factor RpoH); -35 box ACGCCT; -10 box CGTGTTATACT; strong evidence; PMID 14529615, 16159766, 19076234, 3315851, 3323832, 9767576
- pykAp3 (first gene pykA, pyruvate kinase 2); -10 box TTTTGATA; weak evidence; PMID 19838295, 19838305
- csrAp (first gene csrA, carbon storage regulator); -35 box AAGGCT; -10 box ATTGCAATAAT; strong evidence; PMID 14529615, 21696456
- pdhRp2 (first gene pdhR, DNA-binding transcriptional dual regulator PdhR); -35 box TATGGA; -10 box TTTGTTACTTT; confirmed evidence; PMID 14529615, 19838295, 7783622, 9720032, 17513468
- topAp (first gene topA, DNA topoisomerase I); -35 box CTGGCA; -10 box CATGCTAATAA; strong evidence; PMID 14529615, 9126832
- csgBp2 (first gene csgB, curlin, minor subunit); -35 box TTATTA; -10 box CATACTT; confirmed evidence; PMID 14978043, 7854117
- frdAp2 (first gene frdA, fumarate reductase flavoprotein subunit); -35 box TTTCAG; -10 box TATACT; strong evidence; PMID 2999070
- xapAp2 (first gene xapA, xanthosine phosphorylase); -35 box TTGGTA; -10 box CTCGCTATAAA; strong evidence; PMID 14529615, 7559336
- ydjOp4; -35 box CCTGAAA; -10 box CTACAT; weak evidence; PMID 14529615
- ompFp2 (first gene ompF, outer membrane porin F); unrated evidence; PMID 6208372, 16618701, 16077119, 12907708
- osmBp (first gene osmB, osmotically-inducible lipoprotein OsmB); -35 box TTTCAC; -10 box TTAGCTATTAT; strong evidence; PMID 14529615, 15838058, 1693921, 2644204, 7476160
- gadBp2 (first gene gadB, glutamate decarboxylase B); -35 box CTTGCT; -10 box AATCCTACTTT; strong evidence; PMID 11238978, 12867478, 14529615, 19352034
- gpmAp3 (first gene gpmA, 2,3-bisphosphoglycerate-dependent phosphoglycerate mutase); -10 box CTATGGTT; weak evidence; PMID 19838295
- osmYp2 (first gene osmY, osmotically inducible protein Y); -35 box CCCGAG; -10 box TGATCTATATT; strong evidence; PMID 10692161, 14529615, 8253679, 8282684, 8631665, 7476160
- ilvYp2 (first gene ilvY, DNA-binding transcriptional dual regulator IlvY); -35 box TATATG; -10 box TTGCGGAAATT; strong evidence; PMID 10588699, 11123701, 14529615, 3003115
- pfkAp (first gene pfkA, 6-phosphofructokinase 1); -10 box TTATACTA; strong evidence; PMID 19838295, 19838305, 7623667, 3158524
- pstBp2 (first gene pstB, phosphate ABC transporter ATP binding subunit); -35 box CTGGCG; -10 box TTGCGAAGAAT; strong evidence; PMID 14529615, 20963440
- gabDp (first gene gabD, succinate-semialdehyde dehydrogenase (NADP+) GabD); -35 box TTGGTG; -10 box CAAGGTACAAA; weak evidence; PMID 12446648, 14529615
- pfkAp3 (first gene pfkA, 6-phosphofructokinase 1); -10 box AAGACTTCCGGC; weak evidence; PMID 19838295
- acsp (first gene acs, acetyl-CoA synthetase (AMP-forming)); -35 box TTTAACGCT; -10 box ATATTATT; strong evidence; PMID 10629211, 12923087, 19838295, 8997713
- hdeAp2 (first gene hdeA, periplasmic acid stress chaperone HdeA); -35 box TGACA; -10 box TATAACCT; strong evidence; PMID 19352034, 23867204, 7854117
- alkAp2 (first gene alkA, DNA-3-methyladenine glycosylase 2); -35 box AGCGCA; -10 box ACGTTTATGCT; strong evidence; PMID 10075671, 14529615, 10049384, 10542189
- pykFp5 (first gene pykF, pyruvate kinase 1); -10 box CCAGAAAG; weak evidence; PMID 19838295, 19838305
- pcnBp (first gene pcnB, poly(A) polymerase I); -35 box TCTCAA; -10 box TGAGCTATGAT; strong evidence; PMID 12068810, 14529615, 16330100, 20700605
- ynfEp2 (first gene ynfE, putative selenate reductase YnfE); -35 box TTAATA; -10 box ATGGGTAGACT; strong evidence; PMID 14529615, 15659690, 19251855
- adap2 (first gene ada, DNA-binding transcriptional dual regulator / DNA repair protein Ada); -35 box TTGCGT; -10 box CAGCCTAAAGG; strong evidence; PMID 14529615, 3529081
- mlrAp2 (first gene mlrA, DNA-binding transcriptional activator MlrA); -35 box TACCTG; -10 box GCGTCTAAAGT; strong evidence; PMID 14529615, 22323519, 11489123
- glkp3 (first gene glk, glucokinase); -10 box AAAGAATT; weak evidence; PMID 19838295, 19838305
- cfap (first gene cfa, cyclopropane fatty acyl phospholipid synthase); -35 box GTTGTA; -10 box CGGCCTATACT; strong evidence; PMID 10747855, 14529615, 8022273
- gpmAp4 (first gene gpmA, 2,3-bisphosphoglycerate-dependent phosphoglycerate mutase); -35 box ATTGCTGTT; -10 box ATATAATG; strong evidence; PMID 11101675, 19838295
- sohBp (first gene sohB, S49 peptidase family protein); -35 box TTCGCT; -10 box TCTGCGAGACG; weak evidence; PMID 14529615, 8647276
- aceEp2 (first gene aceE, pyruvate dehydrogenase E1 component); -35 box CTGTCT; -10 box CCGGCGAGAGT; confirmed evidence; PMID 14529615, 19838295, 3897791
- mglBp2 (first gene mglB, D-galactose/methyl-galactoside ABC transporter periplasmic binding protein); -35 box CACAGT; -10 box ATAGCTATGAT; weak evidence; PMID 11790751, 14529615, 1719366
- csgDp3 (first gene csgD, DNA-binding transcriptional dual regulator CsgD); -35 box TTGATT; -10 box ATGGCTAGATT; strong evidence; PMID 14529615, 17468243, 8817489
- pqiAp3 (first gene pqiA, intermembrane transport protein PqiA); -35 box CTGTAA; -10 box CAAACTAAGCT; strong evidence; PMID 14529615, 7751275, 8899708
- pgip2 (first gene pgi, glucose-6-phosphate isomerase); -35 box CACATT; -10 box GGCGCTACAAT; confirmed evidence; PMID 14529615, 19838295, 2549364
- gapAp (first gene gapA, glyceraldehyde-3-phosphate dehydrogenase A); -35 box TTGACG; -10 box TTTGTAATTTT; confirmed evidence; PMID 14529615, 15250823, 19838295, 8300536, 9851989
- mtnp2 (first gene mtn, 5'-methylthioadenosine/S-adenosylhomocysteine nucleosidase); -35 box TACGCT; -10 box CATGGTAAACT; strong evidence; PMID 14529615, 16950920
- appCp2 (first gene appC, cytochrome bd-II subunit 1); -35 box TTTCAG; -10 box AGATCTACCAT; weak evidence; PMID 14529615, 1658595, 8071219, 9079897
- mdtKp9; -35 box TTCACT; -10 box TACAAT; weak evidence; PMID 14529615
- oxyRp2 (first gene oxyR, DNA-binding transcriptional dual regulator OxyR); -35 box TTGATA; -10 box ATTGCTATTCT; strong evidence; PMID 14529615, 2471187, 9324269
- dnaNp6 (first gene dnaN, β sliding clamp); -35 box TTGCAG; -10 box CCATCGACAAT; strong evidence; PMID 14529615, 2841344, 9501104
- gadAp2 (first gene gadA, glutamate decarboxylase A); -35 box TTGCTT; -10 box TACTTTTTT; strong evidence; PMID 11238978, 12867478, 19352034
- enop8 (first gene eno, enolase); -10 box CTGGAGTT; weak evidence; PMID 19838295
- ftsQp (first gene ftsQ, cell division protein FtsQ); -35 box TATTCA; -10 box CCTTCTATGAT; strong evidence; PMID 14529615, 1698623, 8552633, 9791185
- yegQp1; -35 box TTACCA; -10 box TACAAT; weak evidence; PMID 14529615
- epdp2 (first gene epd, D-erythrose-4-phosphate dehydrogenase); -35 box TTCCTT; -10 box TCGCTTATCCT; confirmed evidence; PMID 14529615, 16102000, 19838295, 9851989
- asrp2 (first gene asr, periplasmic chaperone Asr); -35 box CTGCCA; -10 box ATAGTTATTTC; strong evidence; PMID 10094685, 14529615, 15313253
- hdeDp2 (first gene hdeD, acid-resistance membrane protein); strong evidence; PMID 14702398, 19352034, 26258987
- ihfBp2 (first gene ihfB, integration host factor subunit β); -35 box TTGACA; -10 box CGTCCTGTAAT; strong evidence; PMID 14529615, 7715442, 8973312
- cpxRp2 (first gene cpxR, DNA-binding transcriptional dual regulator CpxR); weak evidence; PMID 10542180
- osmEp2 (first gene osmE, osmotically-inducible lipoprotein OsmE); -35 box TTGAAA; -10 box TATTCCAGGCT; strong evidence; PMID 10692161, 12395194, 14529615, 7565114, 9367747
- bolAp (first gene bolA, DNA-binding transcriptional dual regulator BolA); -35 box CTGCAA; -10 box GCGGCTAGTAT; confirmed evidence; PMID 10747855, 10802181, 14529615, 2684651, 9048558, 1906064
- yqjCp (first gene yqjC, DUF1090 domain-containing protein YqjC); -10 box TGTCTATGAT; weak evidence; PMID 37943032
- yqjDp (first gene yqjD, ribosome- and membrane-associated DUF883 domain-containing protein YqjD); -10 box TGCCGATAAG; weak evidence; PMID 37943032
- znuAp (first gene znuA, Zn2+ ABC transporter periplasmic binding protein); -35 box CCGAGA; -10 box GAAACCAGACT; weak evidence; PMID 14529615
- gabDp2 (first gene gabD, succinate-semialdehyde dehydrogenase (NADP+) GabD); -35 box TCGCCG; -10 box CCATCTACGCT; strong evidence; PMID 14529615, 14731280
- gadEp1 (first gene gadE, DNA-binding transcriptional activator GadE); -35 box TGGATA; -10 box TTGATTAGTGT; strong evidence; PMID 14529615, 14702398, 19220752, 24600026
- osmFp1 (first gene osmF, glycine betaine ABC transporter periplasmic binding protein OsmF); -35 box CAAGCT; -10 box TCAACTATGCT; strong evidence; PMID 14529615, 15251200
- gadEp2 (first gene gadE, DNA-binding transcriptional activator GadE); -35 box AATGAA; -10 box TATTCGAAACG; strong evidence; PMID 14529615, 15489450
- gadYp (first gene gadY, small regulatory RNA GadY); -35 box CTGATC; -10 box AAAGTTATATT; strong evidence; PMID 14529615, 15466020
- talAp1 (first gene talA, transaldolase A); -35 box CAGCAA; -10 box TCTGCTATGCT; strong evidence; PMID 14529615, 15489429
- tktBp (first gene tktB, transketolase 2); -35 box ATCGGT; -10 box ACGACTACTAT; weak evidence; PMID 14529615, 15968503
- evgLp1 (first gene evgL, protein EvgL); -35 box TTTATG; -10 box TATGGTATACT; strong evidence; PMID 14529615, 9532784
- otsBp2 (first gene otsB, trehalose-6-phosphate phosphatase); -35 box ATGGCG; -10 box CTGTCTATACT; strong evidence; PMID 11251833, 14529615, 16420371, 8045430, 1744047, 8391102
- lsrAp (first gene lsrA, Autoinducer-2 ABC transporter ATP binding subunit); -35 box ATGAAC; -10 box AATACATTTGT; weak evidence; PMID 14529615, 15601708, 15743955, 18158297
- mdtAp (first gene mdtA, multidrug efflux pump membrane fusion protein MdtA); -35 box CATTTT; -10 box CTGGCTACACT; weak evidence; PMID 14529615, 18158297
- dhaRp (first gene dhaR, DNA-binding transcriptional dual regulator DhaR); -35 box GAAACA; -10 box TGTTCCATATT; weak evidence; PMID 14529615, 18158297
- dhaKp (first gene dhaK, dihydroxyacetone kinase subunit K); -35 box TTCATT; -10 box TTCACTATGAA; weak evidence; PMID 14529615, 19838305
- talAp2 (first gene talA, transaldolase A); -35 box ATGTTA; -10 box CCAGCAATACC; strong evidence; PMID 14529615, 15489429
- yiaGp (first gene yiaG, putative DNA-binding transcriptional regulator YiaG); -35 box CCGCTG; -10 box CCGACTATTCT; strong evidence; PMID 14529615, 15489429
- ytfKp1 (first gene ytfK, stringent response modulator YtfK); -35 box GTGGAA; -10 box TAGTCTATAGT; strong evidence; PMID 14529615, 15489429
- ansPp1 (first gene ansP, L-asparagine transporter); -35 box ATGAAT; -10 box ATGGCAACTTA; strong evidence; PMID 14529615, 15489429
- ansPp2 (first gene ansP, L-asparagine transporter); -35 box TCGCCA; -10 box TTGTTCATGGC; strong evidence; PMID 14529615, 15489429
- msyBp (first gene msyB, acidic protein MsyB); -35 box TTGCAA; -10 box TCAGCTATCCT; strong evidence; PMID 14529615, 15489429
- pfkBp2 (first gene pfkB, 6-phosphofructokinase 2); -35 box TCCAAT; -10 box ATTTCTTCACT; strong evidence; PMID 14529615, 15489429
- ybjPp (first gene ybjP, DUF3828 domain-containing lipoprotein YbjP); -35 box CAAAAG; -10 box TACGCTATTAT; strong evidence; PMID 14529615, 15489429
- yggEp1 (first gene yggE, DUF541 domain-containing protein YggE); -35 box ATGGAA; -10 box GGCGCTAAGCT; strong evidence; PMID 14529615, 15489429
- yggEp2 (first gene yggE, DUF541 domain-containing protein YggE); -35 box CAGCTG; -10 box TTGCTCATGCA; strong evidence; PMID 14529615, 15489429
- rssBp (first gene rssB, regulator of RpoS); -35 box CAGGCG; -10 box CATGCCACTAT; strong evidence; PMID 11566997, 14529615
- rssAp (first gene rssA, putative patatin-like phospholipase RssA); -35 box CACATA; -10 box TAGGCTATACT; strong evidence; PMID 11566997, 12354235, 14529615
- fbaBp (first gene fbaB, fructose-bisphosphate aldolase class I); -35 box CAGAAA; -10 box ACATCCAAAAG; strong evidence; PMID 14529615, 15489429
- yciZp (first gene yciZ, UPF0509 family protein YciZ); -35 box CTTTTA; -10 box TGCATTATTCA; strong evidence; PMID 14529615, 16451192
- adrAp (first gene dgcC, diguanylate cyclase DgcC); -35 box TTCTGC; -10 box GTCTCTATAAT; strong evidence; PMID 14523117, 14529615, 17010156
- yciGp (first gene yciG, stress-induced bacterial acidophilic repeat motifs-containing protein YciG); -35 box TTGACT; -10 box GCGACTAATTT; weak evidence; PMID 14529615, 3058546
- rraAp (first gene rraA, ribonuclease E inhibitor protein A); -35 box TTGCCA; -10 box AGCGCGATATA; strong evidence; PMID 14529615, 16621818, 19838305
- hchAp2 (first gene hchA, protein/nucleic acid deglycase 1); -35 box CCCCGT; -10 box TGGTCTAAAAT; strong evidence; PMID 14529615, 16796689
- ryjAp (first gene ryjA, small RNA RyjA); -35 box CTGGCG; -10 box TACAAT; strong evidence; PMID 11448770
- sdsRp (first gene sdsR, small regulatory RNA SdsR); -35 box CTGGAA; -10 box TATTCT; strong evidence; PMID 14602901, 27166377, 31270363
- elaBp (first gene elaB, tail-anchored inner membrane protein ElaB); -35 box TTCAGG; -10 box TCTATAGTTA; strong evidence; PMID 16862137, 28242719, 30656833
- tamp (first gene tam, trans-aconitate 2-methyltransferase); -10 box CTACAAA; weak evidence; PMID 16862137, 21398637
- yhjGp (first gene yhjG, AsmA family protein YhjG); -10 box CTATAAG; weak evidence; PMID 16862137, 21398637
- ydbDp (first gene ydbD, DUF2773 domain-containing protein YdbD); -35 box CATCTT; -10 box TTGTCTACGTT; weak evidence; PMID 14529615, 16862137, 18158297
- yabIp (first gene yabI, DedA family protein YabI); -10 box TGTCATAAT; strong evidence; PMID 19838305, 22751503, 31992590
- fadLp (first gene fadL, long-chain fatty acid outer membrane channel / bacteriophage T2 receptor); -35 box TTGCAA; -10 box CGACCTATACT; strong evidence; PMID 10747855, 14529615, 1987139, 8413182
- sucAp (first gene sucA, subunit of E1(0) component of 2-oxoglutarate dehydrogenase); -35 box TTTAAA; -10 box GACACTAAGAC; strong evidence; PMID 14529615, 3897791, 9720032
- fumCp2 (first gene fumC, fumarase C); -35 box GTGAAA; -10 box CGCCCTTCGGG; strong evidence; PMID 14529615, 7592392, 9421904
- speCp (first gene speC, constitutive ornithine decarboxylase); -35 box CAGGGT; -10 box TCCGGTATTCT; weak evidence; PMID 14529615, 7828866
- aldBp (first gene aldB, aldehyde dehydrogenase B); -35 box GCGAAG; -10 box ACGTCTACCCT; weak evidence; PMID 14529615, 7768815
- ihfAp4 (first gene ihfA, integration host factor subunit α); -35 box TTGGCG; -10 box TGGCGTAAACT; strong evidence; PMID 14529615, 3326947, 7715442
- treAp (first gene treA, periplasmic trehalase); -35 box ATGCAG; -10 box TGAACTAAGGT; strong evidence; PMID 14529615, 1710760
- pfkBp1 (first gene pfkB, 6-phosphofructokinase 2); -35 box TTCACT; -10 box GGTGCCAGACT; strong evidence; PMID 14529615, 15489429, 6235149, 6310120
- katEp (first gene katE, catalase HPII); -35 box CCGAAG; -10 box TGGTCTATAGT; strong evidence; PMID 14529615, 1987146, 9199247, 8475100
- crrpI (first gene crr, Enzyme IIAGlc); unrated evidence; PMID 2457575
- hmpp (first gene hmp, nitric oxide dioxygenase); -35 box TTTACA; -10 box TTTTTTATAAG; confirmed evidence; PMID 14529615, 6190704, 9197421, 31061166
- speBp (first gene speB, agmatinase); -35 box TTCGAG; -10 box ACGGTTATACT; strong evidence; PMID 14529615, 2153656
- yhfGp (first gene yhfG, DUF2559 domain-containing protein YhfG); -10 box TATACT; confirmed evidence; PMID 10692161, 2403545, 8270191, 8825088
- osmBp1 (first gene osmB, osmotically-inducible lipoprotein OsmB); -35 box TTAACA; -10 box AAAATTATTAT; weak evidence; PMID 14529615, 15838058, 1693921, 2644204
- otsBp1 (first gene otsB, trehalose-6-phosphate phosphatase); -35 box TTGGCT; -10 box ATGGCGACCCC; strong evidence; PMID 14529615, 1744047, 8045430
- otsAp (first gene otsA, trehalose-6-phosphate synthase); -35 box ATGTCT; -10 box GAAATGATAAC; strong evidence; PMID 14529615, 1744047, 8045430
- osmCp2 (first gene osmC, osmotically inducible peroxiredoxin OsmC); -35 box TCGTGC; -10 box TAGTCTATAAT; weak evidence; PMID 10692161, 14529615, 1715407, 8820643, 9663683
- yadVp2 (first gene yadV, putative fimbrial chaperone YadV); -35 box GGGAAT; -10 box TATATTATTCC; strong evidence; PMID 14529615, 8102362
- glgSp1 (first gene glgS, surface composition regulator); -35 box TCGGGG; -10 box CACGTTATGTT; strong evidence; PMID 1324388, 14529615
- glgSp2 (first gene glgS, surface composition regulator); -35 box TACGCA; -10 box GGCACTACACT; strong evidence; PMID 1324388, 14529615
- ftsQp2 (first gene ftsQ, cell division protein FtsQ); -35 box CAGAAA; -10 box TGCATTAAGAT; strong evidence; PMID 11555297, 14529615, 1698623, 9791185
- proPp2 (first gene proP, osmolyte:H+ symporter ProP); -35 box CCGGAG; -10 box CCCGCTACGCT; strong evidence; PMID 14529615, 15126461, 7545153, 8002611, 17302803
- glgCp3 (first gene glgC, glucose-1-phosphate adenylyltransferase); -35 box AAGGCG; -10 box TTGGCTAAATC; strong evidence; PMID 14529615, 2468650
- yeiLp (first gene yeiL, DNA-binding transcriptional activator YeiL); -35 box TTAACA; -10 box TATGCTAAATA; weak evidence; PMID 11101674, 14529615
- ybgAp1 (first gene ybgA, DUF1722 domain-containing protein YbgA); -35 box TTCACA; -10 box ACGTCTACACT; strong evidence; PMID 14529615, 15489429, 7651327
- blcp (first gene blc, outer membrane lipocalin protein); -35 box TCCGCT; -10 box TCATCTACACT; strong evidence; PMID 14529615, 7559452
- cfap2 (first gene cfa, cyclopropane fatty acyl phospholipid synthase); -35 box CTCACA; -10 box GCGTCTACGCT; weak evidence; PMID 14529615, 8022273, 16420371
- xthAp (first gene xthA, exodeoxyribonuclease III); -35 box GCGGTA; -10 box TCTGCTACCAT; strong evidence; PMID 14529615, 3049539
- adhEp2 (first gene adhE, fused acetaldehyde-CoA dehydrogenase and Fe-dependent alcohol dehydrogenasealdehyde/alcohol dehydrogenase AdhE); -35 box CACGTA; -10 box GTGAGTAATCT; strong evidence; PMID 10601216, 14529615, 8763968
- mutSp (first gene mutS, DNA mismatch repair protein MutS); -35 box TTCCCC; -10 box TCCGGTATCAT; strong evidence; PMID 14529615, 9393714
- rsdp1 (first gene rsd, regulator of sigma D); -35 box ATGGCA; -10 box GCAACCATAAT; strong evidence; PMID 10368152, 14529615

Genes transcribed (344):
aceE, aceF, acnA, acs, actP, ada, adhE, aidB, aldB, alkA, alkB, ansP, appA, appB, appC, appX, appY, araF, araG, araH, ariR, arrS, artI, artM, artP
artQ, asr, astA, astB, astC, astD, astE, baeR, baeS, blc, blr, bolA, bsmA, btsT, btuF, cbpA, cbpM, cfa, cpxA, cpxR, crr, csgA, csgB, csgC, csgD
csgE, csgF, csgG, csiE, csrA, cyaR, ddpA, ddpB, ddpC, ddpD, ddpF, ddpX, dgcC, dhaK, dhaL, dhaM, dhaR, dinB, dkgA, dkgB, dmsD, dnaN, dps, ecnB, elaB
eno, envC, epd, evgA, evgL, evgS, fadL, fau, fbaA, fbaB, fic, folK, frdA, frdB, frdC, frdD, ftsA, ftsQ, ftsZ, fumC, gabD, gabP, gabT, gadA, gadB
gadC, gadE, gadF, gadW, gadX, gadY, galE, galK, galM, galT, gapA, glaH, glgA, glgC, glgP, glgS, glk, glsA, gltB, gltD, gltF, gor, gpmA, gpmM, gyrB
hchA, hdeA, hdeB, hdeD, hdfR, hmp, hofM, hofN, hofO, hofP, htrE, hyaA, hyaB, hyaC, hyaD, hyaE, hyaF, ihfA, ihfB, ilvY, insC5, insCD5, insD5, insI1, insN
katE, kbp, ldcC, lhgD, lpd, lsrA, lsrB, lsrC, lsrD, lsrF, lsrG, luxS, mdtA, mdtB, mdtC, mdtD, mdtE, mdtF, metK, mglA, mglB, mglC, micF, mlrA, mnmG
mpl, msyB, mtn, murP, murQ, murR, mutS, narU, nhaA, nhaR, ompF, ompN, osmB, osmC, osmE, osmF, osmY, otsA, otsB, oxyR, pabA, patA, patD, pcnB, pdeC
pdeR, pdhR, pfkA, pfkB, pgi, pgk, phoU, phr, poxB, pphA, ppk, ppx, pqiA, pqiB, pqiC, proP, proV, proW, proX, pstA, pstB, pstC, pstS, puuA, puuB
puuC, puuD, puuE, puuP, puuR, pykA, pykF, ravA, recF, rhaR, rhaS, rpoE, rpoH, rraA, rsd, rseA, rseB, rseC, rseD, rsmG, rssA, rssB, ryjA, sdhX, sdsN
sdsR, setA, sgrS, sgrT, sodC, sohB, speB, speC, speG, sra, ssrS, sucA, sucB, sucC, sucD, talA, tam, tktB, tolC, topA, tpiA, treA, treF, uspB, viaA
wrbA, xapA, xapB, xthA, yabI, yadS, yadV, yafN, yafO, yafP, ybaT, ybgA, ybiI, ybjP, yccJ, ycgZ, yciE, yciF, yciG, yciT, yciZ, ydbD, ydbK, ydcS, ydcT
ydcU, ydcV, yddG, ydhT, ydhU, ydhV, ydhW, ydhX, ydhY, yehW, yehX, yehY, yeiL, yffO, yffP, yggE, ygiB, ygiC, yhfG, yhiD, yhiM, yhjG, yiaG, yibQ, yihG
yjcH, ymgA, ymgC, ymiC, ymjE, ynfB, ynfE, ynfF, ynfG, ynfH, yqiG, yqiH, yqiI, yqjC, yqjD, yqjE, yqjK, ytfK, znuA
